Dobutamine
Bos taurus, Comparative Toxicogenomics Database, MeSH D004280

Effects on cell and tissue processes:
- Dobutamine results in decreased regulation of blood pressure, in Cardiovascular System (PMID 1576130)
- Dobutamine results in increased regulation of heart rate, in Heart (PMID 1576130)
